Regulon: LexA regulon
Organism: Clostridium butyricum 5521
Source: RegPrecise 3
Regulator type: Transcription factor
Regulation mode: repressor
Size: 5 genes in 4 operons
Method: comparative genomics reconstruction; positions are relative to the first gene's start codon
Biological process: SOS response
Effector: DNA damage
Regulator family: LexA
Regulator locus tag: CBY_0192
Regulog: LexA - Clostridia-1

Regulated operons:
- recA. Site: TAGAACATAAGTTCGA at -34 (score 5.1). Genes: recA (CBY_0292): Recombination protein A.
- lexA. Site: CAGAACATAGGTTTGC at -68 (score 4.4). Genes: lexA (CBY_0192): SOS-response repressor and protease LexA (EC 3.4.21.88).
- Cbei_0030. Site: ATGAACATATGTTTGC at -33 (score 4.8). Genes: Cbei_0030 (CBY_2287): hypothetical protein.
- uvrB-uvrA. Site: ACGAATGTTTGTTCGA at -44 (score 4.6). Genes: uvrB (CBY_1843): Excinuclease ABC subunit B; uvrA (CBY_1842): Excinuclease ABC subunit A.
